cadaverine biosynthesis (MetaCyc pathway; reactions matched in BKMS-react)

1. L-lysine = cadaverine + CO2
   enzyme: ornithine decarboxylase (EC 4.1.1.17) [Homo sapiens ODC1; Mus musculus Odc1; Saccharomyces cerevisiae S288C SPE1; Escherichia coli K-12 speC, speF]; lysine decarboxylase (EC 4.1.1.18) [Escherichia coli K-12 ldcC, cadA]; arginine decarboxylase (EC 4.1.1.19) [Escherichia coli K-12 adiA, speA; Arabidopsis thaliana ADC1, ADC2; Bacillus subtilis subsp. subtilis str. 168 speA]; adenosylmethionine decarboxylase (EC 4.1.1.50) [Homo sapiens AMD1; Mus musculus Amd1, Amd2; Saccharomyces cerevisiae S288C SPE2; Escherichia coli K-12 speD; Arabidopsis thaliana SAMDC1, SAMDC2, SAMDC3, SAMDC4; Bacillus subtilis subsp. subtilis str. 168 speH]; diaminobutyrate decarboxylase (EC 4.1.1.86); lysine/ornithine carboxy-lyase (EC 4.1.1.B12)
   note: natural substrates
   ids: KEGG R00462; MetaCyc LYSDECARBOX-RXN; SABIO-RK 899; BRENDA BR6435
Gene names in square brackets are Swiss-Prot proteins with that EC number.